Text mining of the figure suggests these Homo sapiens genes: ABI1

Caption: CDPKs involve ABA-induced stomata movements and phosphorylate ABFs. CDPKs participate in ABA signal transduction by affecting the activity of ABA-responsive element-binding factors/proteins (ABFs) and are involved in ABA-dependent stomata movement. Many CDPKs in Arabidopsis have been found to phosphorylate ABFs in vitro, but evidence in vivo is lacking. CDPKs phosphorylate K+ channel (AtTPK1) and anion channels (SLAC1 and SLAH3), triggering the release of K+ and anions from guard cells, resulting in stomatal closure. Some phosphorylate two inward K+ channels (AtKAT1 and AtKAT2) and inhibit their activity, leading to stomatal opening. PYR/PYL/RCAR–PP2Cs–SnRK2s is the core signaling pathway of ABA from ABA perception to ABA-regulated gene expression. The dashed lines represent that there is only evidence in vitro. Arrows indicate promotion, and T bars indicate suppression.
Paper: Calcium-Dependent Protein Kinases in Phytohormone Signaling Pathways. Wuwu Xu, et al. Int J Mol Sci. 2017 Nov;18(11):2436. PMC5713403, F3
Pathway figure: CDPKs involve ABA-induced stomata movements and phosphorylate ABFs
